Alpha-D-Glucans (cpd22355) in ModelSEED biochemistry

formula C24H40O21R2, charge 0; SMILES *O[C@H]1O[C@H](CO)[C@@H](O[C@H]2O[C@H](CO)[C@@H](O[C@H]3O[C@H](CO)[C@@H](O[C@H]4O[C@H](CO)[C@@H](O*)[C@H](O)[C@H]4O)[C@H](O)[C@H]3O)[C@H](O)[C@H]2O)[C@H](O)[C@H]1O

Synonyms: an alpha-D-glucan

MetaCyc Alpha-D-Glucans

Consumed in:
- Sucrose + Alpha-D-Glucans <=> Alternans (rxn17518, EC 2.4.1.140)
- H2O + ATP + Alpha-D-Glucans <=> Phosphate + AMP + 2 H+ + Phospho-alpha-glucans (rxn17726, EC 2.7.9.4)
- Alpha-D-Glucans <=> beta-D-Glucose + 1,5-Anhydro-D-fructose (rxn18941, EC 4.2.2.13)
- Sucrose + Alpha-D-Glucans <=> D-Fructose + Alternans (rxn57351)